#  phosphopentomutase (Phosphopentomutase, deoB, UniProt P0A6K6)

Organism: Escherichia coli K-12
Cofactors: Magnesium
EC: 5.4.2.7

## Function
Involved in catalytic activity. Phosphotransfer between the C1 and C5 carbon atoms of pentose.

## Reactions catalysed
D-Ribose 5-phosphate => Ribose 1-phosphate
Ribose 1-phosphate => D-Ribose 5-phosphate
Deoxyribose 1-phosphate => Deoxyribose 5-phosphate